Text mining of the figure suggests these Homo sapiens genes: CDH1, CTNNB1, TCF3, SOX9, KLF4, NANOG

Caption: Tocotrienol rich fraction (TRF) decreased expression of epidermal E-cadherin and translocated β-catenin into the nucleus. Nuclear β-catenin interacted with Tcf3 (transcription factor 3). The β-catenin-Tcf3 induces pluripotent factors such as Octamer-binding transcription factor 4 (Oct4), SRY-Box Transcription factor 9 (Sox9), Krueppel-like factor 4 (Klf4), cellular myelocytomatosis oncogene (c-Myc), and Nanog [].
Paper: Potential Natural Products Regulation of Molecular Signaling Pathway in Dermal Papilla Stem Cells. Zar Chi Soe, et al. Molecules. 2023 Jul;28(14):5517. PMC10384366, F11
Pathway figure: Natural Products Regulation of Molecular Signaling Pathway in Dermal Papilla Stem Cells
